Reaction: NADH (MNXM10) + 2 H(+) (MNXM1) + tetradecanoate (MNXM314) = tetradecanal (MNXM13002) + NAD(+) (MNXM8) + H2O (WATER)
Mass and charge balanced.
Compounds:
- NADH (MNXM10; chebi:57945), C21H27N7O14P2, charge -2, SMILES NC(=O)C1=CN([C@@H]2O[C@H](COP(=O)([O-])OP(=O)([O-])OC[C@H]3O[C@@H](N4C=NC5=C4N=CN=C5N)[C@H](O)[C@@H]3O)[C@@H](O)[C@H]2O)C=CC1
- H(+) (MNXM1; mnx:PROTON), H, charge 1, SMILES [H+]
- tetradecanoate (MNXM314; chebi:30807), C14H27O2, charge -1, SMILES CCCCCCCCCCCCCC(=O)[O-]
- tetradecanal (MNXM13002; chebi:84067), C14H28O, charge 0, SMILES CCCCCCCCCCCCCC=O
- NAD(+) (MNXM8; chebi:57540), C21H26N7O14P2, charge -1, SMILES NC(=O)C1=CC=C[N+]([C@@H]2O[C@H](COP(=O)([O-])OP(=O)([O-])OC[C@H]3O[C@@H](N4C=NC5=C4N=CN=C5N)[C@H](O)[C@@H]3O)[C@@H](O)[C@H]2O)=C1
- H2O (WATER; mnx:WATER), H2O, charge 0, SMILES [H]O[H]

The same reaction in each source database:
- BiGG: 2 H+ + Nicotinamide adenine dinucleotide - reduced + Tetradecanoate (n-C14:0) = H2O H2O + Nicotinamide adenine dinucleotide + Tetradecanal C14H28O
- Rhea: tetradecanal + NAD(+) + H2O = tetradecanoate + NADH + 2 H(+)
- SABIO-RK: NAD+ + H2O + Tetradecanal = NADH + H+ + Myristic acid
- ModelSEED: H2O + NAD + tetradecanal = NADH + 2 H+ + Myristic acid

Names: Aldehyde dehydrogenase tetradecanal NAD; aldehyde dehydrogenase [NAD(P)+]; ALDEHYDE-DEHYDROGENASE-NADORNOP+-RXN.c.metaexp.CPD-7836_CPD-7886_NAD_NADH; ALDH; aldehyde dehydrogenase (tetradecanal, NAD); aldehyde:NAD(P)+ oxidoreductase; long-chain-aldehyde dehydrogenase; aldehyde dehydrogenase [NAD(P)(+)]
EC numbers: 1.2.1.48 (long-chain-aldehyde dehydrogenase); 1.2.1.5 (aldehyde dehydrogenase [NAD(P)(+)])
Source identifiers: BiGG ALDD14, Rhea 44172, SABIO-RK 6799, ModelSEED rxn09960
MetaNetX MNXR95737
